Phospholipid metabolism in Escherichia coli (strain K12)

Class: Phospholipid metabolism

Member: 1-acylglycerol-3-phosphate O-acyltransferase YihG, gene yihG (b3862), UniProt P32129, EC 2.3.1.51
  a 1-acyl-sn-glycero-3-phosphate + an acyl-CoA => a 1,2-diacyl-sn-glycero-3-phosphate + CoA [RHEA:19709] PMID:32403425
  Location: Cell inner membrane; Single-pass membrane protein
  Function: Acyltransferase involved in the biosynthesis of membrane phospholipids (PubMed:32403425). It introduces a cis-vaccenoyl group (18:1) into the sn-2 position of phospholipids (PubMed:32403425). Overproduction of YihG facilitates the synthesis of phospholipids containing a myristoyl group (14:0) and a cis-vaccenoyl group at the sn-2 position, and a cis-vaccenoyl group at the sn-1 position (PubMed:32403425). May affect flagellar formation through modulation of the fatty acyl composition of membrane phospholipids (PubMed:32403425).
  Evidence for the pathway: experimental (PMID:32403425)
